PUB1 (SGD:S000004961)
GO-CAM causal activity model. Organism: Saccharomyces cerevisiae S288C.

Annotated activities:
- PUB1 has mRNA binding [PMID 8413212]
- PUB1 acts in regulation of mRNA stability [PMID 15964806]
- PUB1 acts in cytoplasmic stress granule assembly (part of cellular response to glucose starvation) [PMID 18981231]
- PUB1 acts in nuclear-transcribed mRNA catabolic process, nonsense-mediated decay [PMID 10892745]
- PUB1 has poly(U) RNA binding [PMID 8413213]
Other statements:
- PUB1 (located in P-body) [PMID 23222640]
- PUB1 (located in cytoplasm) [PMID 8413213]
- PUB1 (located in cytoplasmic stress granule) [PMID 18981231]
- PUB1 (located in cytoplasmic stress granule) [PMID 24291094]
- PUB1 (located in cytoplasmic stress granule) [PMID 26777405]
- PUB1 (located in nucleus) [PMID 8413212]